Organism: Homo sapiens

Regulation collected from pathway and interaction resources:
1. BSG (Basigin) acts on [this gene product] [connectomeDB2020; PMID 21792931]
2. FOXP3 (Forkhead box protein P3) regulates transcription of [this gene product] [HTRIdb; PMID 20554955]
3. Small molecules without a cited paper, each acts on [this gene product]: 126941 [CancerDrugsDB]
4. Binding partners, no direction known: SNTA1 [HINT, InnateDB; PMID 15123239, 30126976]

Intercellular roles and location: cell surface, extracellular, intracellular, plasma membrane, receptor, transmembrane, transporter

Target: SLC16A7
Identifier: O60669
Protein name: Monocarboxylate transporter 2